Organism: Homo sapiens
Source: UniProt keyword, keyword

Members (4):
- APOC2, APOE, LDLRAP1, LPL

Category: Hyperlipidemia